Alternate Carbon Metabolism in Salmonella enterica subsp. enterica serovar Typhimurium str. LT2
Subsystem of STM_v1_0, a genome-scale metabolic model of Salmonella enterica subsp. enterica serovar Typhimurium str. LT2. It holds 145 reactions and 131 genes.

reaction | equation | compartment | EC | gene rule | PMID
N-acetylmuramate 6-phosphate hydrolase | N-acetylmuramate 6-phosphate + H2O -> N-Acetyl-D-glucosamine 6-phosphate + D-Lactate | cytosol | 4.2.1.126 | - | -
N-acetylglucosamine-6-phosphate deacetylase | N-Acetyl-D-glucosamine 6-phosphate + H2O -> Acetate + D-Glucosamine 6-phosphate | cytosol | 3.5.1.25 | nagA | -
Glucosamine-6-phosphate deaminase | D-Glucosamine 6-phosphate + H2O -> D-Fructose 6-phosphate + Ammonium | cytosol | 3.5.99.6 | nagB | -
D-fructose 6-phosphate phosphatase | D-Fructose 6-phosphate + H2O -> D-Fructose + Phosphate | cytosol | - | ybiV(2) or ybiV(1) | -
Hexokinase (D-fructose:ATP) | ATP + D-Fructose -> ADP + D-Fructose 6-phosphate + H+ | cytosol | 2.7.1.1, 2.7.1.4 | yajF | -
Mannose-6-phosphate isomerase | D-Mannose 6-phosphate <-> D-Fructose 6-phosphate | cytosol | 5.3.1.8 | manA | -
Mannitol-1-phosphate 5-dehydrogenase | D-Mannitol 1-phosphate + NAD+ <-> D-Fructose 6-phosphate + H+ + NADH | cytosol | 1.1.1.17 | mtlD | -
Sorbitol-6-phosphate dehydrogenase | NAD+ + D-Sorbitol 6-phosphate <-> D-Fructose 6-phosphate + H+ + NADH | cytosol | 1.1.1.140 | srlD | -
Xylose isomerase | D-Glucose <-> D-Fructose | cytosol | 5.3.1.5 | xylA | -
N-acetylmannosamine 6-phosphate epimerase | N-Acetyl-D-mannosamine 6-phosphate <-> N-Acetyl-D-glucosamine 6-phosphate | cytosol | 5.1.3.9 | nanE | -
2-dehydro-D-gluconate reductase (NADH) | 2-Dehydro-D-gluconate + H+ + NADH -> D-Gluconate + NAD+ | cytosol | - | yiaE | -
5-dehydro-D-gluconate reductase | 5-Dehydro-D-gluconate + H+ + NADPH <-> D-Gluconate + NADP+ | cytosol | 1.1.1.69 | idnO | -
Gluconokinase | ATP + D-Gluconate -> 6-Phospho-D-gluconate + ADP + H+ | cytosol | 2.7.1.12 | idnK or gntK | -
2-dehydro-D-gluconate reductase (NADPH) | 2-Dehydro-D-gluconate + H+ + NADPH -> D-Gluconate + NADP+ | cytosol | 1.1.1.215 | yiaE | -
N-Acetylneuraminate lyase | N-Acetylneuraminate -> N-Acetyl-D-mannosamine + Pyruvate | cytosol | 4.1.3.3 | nanA | -
N-acetyl-D-mannosamine kinase | N-Acetyl-D-mannosamine + ATP -> N-Acetyl-D-mannosamine 6-phosphate + ADP + H+ | cytosol | 2.7.1.60 | nanK | -
Methylisocitrate lyase | Methylisocitrate <-> Pyruvate + Succinate | cytosol | 4.1.3.30 | prpB | -
2-dehydro-3-deoxy-6-phosphogalactonate aldolase | 2-Dehydro-3-deoxy-D-galactonate 6-phosphate <-> Glyceraldehyde 3-phosphate + Pyruvate | cytosol | 4.1.2.21, 4.1.2.55 | - | -
Tagatose-bisphosphate aldolase | D-Tagatose 1,6-biphosphate <-> Dihydroxyacetone phosphate + Glyceraldehyde 3-phosphate | cytosol | 4.1.2.40 | STM3257 and STM3253 | -
L-fuculose 1-phosphate aldolase | L-Fuculose 1-phosphate <-> Dihydroxyacetone phosphate + L-Lactaldehyde | cytosol | 4.1.2.17 | fucA or ygbL | -
Glycerol-3-phosphate dehydrogenase (NADP) | Glycerol 3-phosphate + NADP+ <-> Dihydroxyacetone phosphate + H+ + NADPH | cytosol | 1.1.1.94 | gpsA | -
Rhamnulose-1-phosphate aldolase | L-Rhamnulose 1-phosphate <-> Dihydroxyacetone phosphate + L-Lactaldehyde | cytosol | 4.1.2.19 | rhaD | -
Lacaldehyde reductase (S-propane-1,2-diol forming) | H+ + L-Lactaldehyde + NADH <-> (S)-Propane-1,2-diol + NAD+ | cytosol | 1.1.1.77 | fucO | -
Adenosine hydrolase | Adenosine + H2O -> Adenine + D-Ribose | cytosol | 3.2.2.8, 3.2.2.7, 3.2.2.1 | rihC | -
Ribokinase | ATP + D-Ribose -> ADP + H+ + Alpha-D-Ribose 5-phosphate | cytosol | 2.7.1.15 | rbsK or STM3793 | -
Phosphopentomutase | Alpha-D-Ribose 1-phosphate <-> Alpha-D-Ribose 5-phosphate | cytosol | 5.4.2.7, 5.4.2.2 | deoB | -
Ribose 5-phosphate phosphatase | H2O + Alpha-D-Ribose 5-phosphate -> Phosphate + D-Ribose | cytosol | - | ybiV(2) or ybiV(1) | -
Aldehyde dehydrogenase (propanal, NADP) | H2O + NADP+ + Propanal -> 2 H+ + NADPH + Propionate (n-C3:0) | cytosol | - | aldB | -
Acetate-CoA ligase (ADP-forming) | ATP + CoA + Propionate (n-C3:0) -> ADP + Phosphate + Propanoyl-CoA | cytosol | 6.2.1.13 | prpE or acs | -
2-methylcitrate synthase | H2O + Oxaloacetate + Propanoyl-CoA -> 2-Methylcitrate + CoA + H+ | cytosol | 2.3.3.5 | prpC | -
2-methylcitrate dehydratase | 2-Methylcitrate -> Cis-2-Methylaconitate + H2O | cytosol | 4.2.1.79 | prpD | -
2-methylisocitrate dehydratase | Cis-2-Methylaconitate + H2O -> Methylisocitrate | cytosol | 4.2.1.99 | acnB | -
Phosphate acetyltransferase | Phosphate + Propanoyl-CoA -> CoA + Propanoyl phosphate | cytosol | 2.3.1.8, 2.3.1.222 | pta or pduL | -
Propionate kinase | ADP + Propanoyl phosphate <-> ATP + Propionate (n-C3:0) | cytosol | 2.7.2.15 | tdcD or pduW or ackA | -
Allantoate amidohydrolase | Allantoate + 2 H2O + 2 H+ -> CO2 + 2 Ammonium + (-)-Ureidoglycolate | cytosol | 3.5.3.9 | allC | -
Ureidoglycolate dehydrogenase | NAD+ + (-)-Ureidoglycolate -> H+ + NADH + Oxalureate | cytosol | 1.1.1.154, 1.1.1.350 | allD | -
Arabinose-5-phosphate isomerase | D-Ribulose 5-phosphate <-> D-Arabinose 5-phosphate | cytosol | 5.3.1.13 | gutQ or yrbH | -
L-arabinose isomerase | L-Arabinose <-> L-Ribulose | cytosol | 5.3.1.4, 5.3.1.5 | araA | -
L-ribulokinase (L-ribulose) | ATP + L-Ribulose -> ADP + H+ + L-Ribulose 5-phosphate | cytosol | 2.7.1.16 | araB | -
L-ribulose-phosphate 4-epimerase | L-Ribulose 5-phosphate <-> D-Xylulose 5-phosphate | cytosol | 5.1.3.4 | araD or sgaE or sgbE | -
L-ascorbate 6-phosphate lactonase | L-ascorbate-6-phosphate + H2O -> 3-keto-L-gulonate-6-phosphate + H+ | cytosol | 3.1.1.- | yjfR | -
3-keto-L-gulonate 6-phosphate decarboxylase | 3-keto-L-gulonate-6-phosphate + H+ -> CO2 + L-Xylulose 5-phosphate | cytosol | 4.1.1.85 | sgaH or sgbH | -
L-xylulose 5-phosphate 3-epimerase | L-Xylulose 5-phosphate -> L-Ribulose 5-phosphate | cytosol | 5.-.-.-, 5.1.3.22 | sgaU | -
Alpha-amylase | 1,4-alpha-D-glucan -> Maltohexaose | cytosol | - | amyA | -
Amylomaltase (maltohexaose) | Maltose + Maltohexaose -> D-Glucose + Maltoheptaose | cytosol | 2.4.1.25 | malQ | -
D-glucose O-acetyltransferase | Acetyl-CoA + D-Glucose <-> 6-Acetyl-D-glucose + CoA | cytosol | 2.3.1.79 | maa | -
Maltodextrin glucosidase (maltoheptaose) | H2O + Maltoheptaose -> D-Glucose + Maltohexaose | cytosol | 3.2.1.20 | malZ | -
Maltodextrin glucosidase (maltohexaose) | H2O + Maltohexaose -> D-Glucose + Maltopentaose | cytosol | 3.2.1.20 | malZ | -
Amylomaltase (maltopentaose) | Maltose + Maltopentaose -> D-Glucose + Maltohexaose | cytosol | 2.4.1.25 | malQ | -
Maltodextrin phosphorylase (maltohexaose) | Maltohexaose + Phosphate <-> D-Glucose 1-phosphate + Maltopentaose | cytosol | 2.4.1.1 | malP | -
Maltodextrin phosphorylase (maltopentaose) | Maltopentaose + Phosphate <-> D-Glucose 1-phosphate + Maltotetraose | cytosol | 2.4.1.1 | malP | -
Maltodextrin phosphorylase (maltoheptaose) | Maltoheptaose + Phosphate <-> D-Glucose 1-phosphate + Maltohexaose | cytosol | 2.4.1.1 | malP | -
Phosphoglucomutase | D-Glucose 1-phosphate <-> D-Glucose 6-phosphate | cytosol | 5.4.2.2, 5.4.2.8, 5.4.2.5 | pgm or yqaB | -
Alpha,alpha-trehalose-phosphate synthase (UDP-forming) | D-Glucose 6-phosphate + UDPglucose -> H+ + Alpha,alpha'-Trehalose 6-phosphate + UDP | cytosol | 2.4.1.15 | otsA | -
Trehalose-6-phosphate hydrolase | H2O + Alpha,alpha'-Trehalose 6-phosphate -> D-Glucose 6-phosphate + D-Glucose | cytosol | 3.2.1.93, 3.2.1.122 | treC | -
Trehalose-phosphatase | H2O + Alpha,alpha'-Trehalose 6-phosphate -> Phosphate + Trehalose | cytosol | 3.1.3.12 | otsB | -
Alpha,alpha-trehalase | H2O + Trehalose -> 2 D-Glucose | cytosol | 3.2.1.28 | treF | -
UDPglucose--hexose-1-phosphate uridylyltransferase | Alpha-D-Galactose 1-phosphate + UDPglucose <-> D-Glucose 1-phosphate + UDPgalactose | cytosol | 2.7.7.12 | galT | -
UDPglucose 4-epimerase | UDPglucose <-> UDPgalactose | cytosol | 5.1.3.2 | galE | -
Amylomaltase (maltotetraose) | Maltose + Maltotetraose -> D-Glucose + Maltopentaose | cytosol | 2.4.1.25 | malQ | -
Maltodextrin glucosidase (maltopentaose) | H2O + Maltopentaose -> D-Glucose + Maltotetraose | cytosol | 3.2.1.20, 3.2.1.74 | malZ | -
Maltodextrin glucosidase (maltotetraose) | H2O + Maltotetraose -> D-Glucose + Maltotriose | cytosol | - | malZ | -
Amylomaltase (maltotriose) | Maltose + Maltotriose -> D-Glucose + Maltotetraose | cytosol | 2.4.1.25 | malQ | -
Maltodextrin glucosidase (maltotriose) | H2O + Maltotriose -> D-Glucose + Maltose | cytosol | 3.2.1.20 | malZ | -
Maltose O-acetyltransferase | Acetyl-CoA + Maltose <-> Acetyl-maltose + CoA | cytosol | 2.3.1.79 | maa | -
Alpha-amylase (periplasm) | 1,4-alpha-D-glucan -> Maltohexaose | periplasm | - | malS | -
2,3 dioxo-L-gulonate reductase | 2,3-Dioxo-L-gulonate + H+ + NADH -> 3-Dehydro-L-gulonate + NAD+ | cytosol | 1.1.1.130 | yiaK | -
3-keto-L-gulonate kinase | 3-Dehydro-L-gulonate + ATP -> 3-keto-L-gulonate-6-phosphate + ADP + H+ | cytosol | 2.7.1.53 | lyxK | -
2,5-diketo-D-gluconate reductase | 2,5-diketo-D-gluconate + H+ + NADPH -> 2-Dehydro-L-gulonate + NADP+ | cytosol | - | yqhE or yafB | -
2-dehydro-L-gulonate reductase (NADH) | 2-Dehydro-L-gulonate + H+ + NADH -> L-Idonate + NAD+ | cytosol | - | yiaE | -
L-idonate 5-dehydrogenase | 5-Dehydro-D-gluconate + H+ + NADH <-> L-Idonate + NAD+ | cytosol | 1.1.1.264, 1.1.1.366 | idnD | -
2-dehydro-L-gulonate reductase (NADPH) | 2-Dehydro-L-gulonate + H+ + NADPH -> L-Idonate + NADP+ | cytosol | - | yiaE | -
2,5-diketo-D-gluconate reductase (NADH) | 2,5-diketo-D-gluconate + H+ + NADH -> 5-Dehydro-D-gluconate + NAD+ | cytosol | - | yiaE | -
L-indonate 5-dehydrogenase (NADP) | 5-Dehydro-D-gluconate + H+ + NADPH -> L-Idonate + NADP+ | cytosol | 1.1.1.264 | idnD | -
2,5-diketo-D-gluconate reductase (NADPH) | 2,5-diketo-D-gluconate + H+ + NADPH -> 5-Dehydro-D-gluconate + NADP+ | cytosol | 1.1.1.215 | yiaE | -
Cytidine hydrolase | Cytidine + H2O -> Cytosine + D-Ribose | cytosol | 3.2.2.3, 3.2.2.8 | ybeK or rihC | -
L-fucose isomerase | L-Fucose <-> L-fuculose | cytosol | 5.3.1.3 | fucI | -
L-fuculokinase | ATP + L-fuculose -> ADP + L-Fuculose 1-phosphate + H+ | cytosol | 2.7.1.51 | fucK | -
Glycerol 2-phosphate phosphatase (periplasmic) | Glycerol 2-phosphate + H2O -> Glycerol + Phosphate | periplasm | 3.1.3.19 | aphA | -
Fructose-1-phosphate kinase | ATP + D-Fructose 1-phosphate -> ADP + D-Fructose 1,6-bisphosphate + H+ | cytosol | 2.7.1.56 | fruK | -
Aldose-1-epimerase | Beta D-Galactose -> D-Galactose | periplasm | 5.1.3.3 | galM | -
A-galactosidase (melibiose) | H2O + Melibiose -> D-Galactose + D-Glucose | cytosol | 3.2.1.22 | melA | -
Galactokinase | ATP + D-Galactose -> ADP + Alpha-D-Galactose 1-phosphate + H+ | cytosol | 2.7.1.6 | galK or wcaK | -
Glucarate dehydratase | D-Glucarate -> 5-Dehydro-4-deoxy-D-glucarate + H2O | cytosol | 4.2.1.40 | gudD or ygcY | -
5-dehydro-4-deoxyglucarate aldolase | 5-Dehydro-4-deoxy-D-glucarate -> 2-Hydroxy-3-oxopropanoate + Pyruvate | cytosol | 4.1.2.20 | garL | -
Hydroxypyruvate isomerase | Hydroxypyruvate <-> 2-Hydroxy-3-oxopropanoate | cytosol | 5.3.1.22 | gip | -
Tartronate semialdehyde reductase | 2-Hydroxy-3-oxopropanoate + H+ + NADH <-> (R)-Glycerate + NAD+ | cytosol | 1.1.1.60 | glxR or garR | -
Hydroxypyruvate reductase (NADH) | H+ + Hydroxypyruvate + NADH -> (R)-Glycerate + NAD+ | cytosol | 1.1.1.26, 1.1.1.29, 1.1.1.81 | ycdW or yiaE | -
Hydroxypyruvate reductase (NADPH) | H+ + Hydroxypyruvate + NADPH -> (R)-Glycerate + NADP+ | cytosol | 1.1.1.79, 1.1.1.81 | yiaE or ycdW | -
Methylmalonyl-CoA epimerase | (R)-Methylmalonyl-CoA <-> (S)-Methylmalonyl-CoA | cytosol | 5.1.99.1 | - | -
2-Oxobutanoate formate lyase | 2-Oxobutanoate + CoA -> Formate + Propanoyl-CoA | cytosol | 2.3.1.54 | ((pflA and pflB) and yfiD) or (pflA and pflB) or (pflA and tdcE) | -
Lyxose isomerase | L-Lyxose -> L-Xylulose | cytosol | 5.3.1.- | rhaA | -
L-xylulokinase | ATP + L-Xylulose -> ADP + H+ + L-Xylulose 5-phosphate | cytosol | 2.7.1.53 | araB or lyxK | -
Phosphoglycolate phosphatase | 2-Phosphoglycolate + H2O -> Glycolate + Phosphate | cytosol | 3.1.3.18 | gph | -
Glycolate oxidase | Glycolate + Ubiquinone-8 -> Glyoxylate + Ubiquinol-8 | cytosol | - | STM1620 | -
Glycolate oxidase | Glycolate + Menaquinone 8 -> Glyoxylate + Menaquinol 8 | cytosol | - | STM1620 | -
Glycolate oxidase | 2-Demethylmenaquinone 8 + Glycolate -> 2-Demethylmenaquinol 8 + Glyoxylate | cytosol | - | STM1620 | -
Phosphopentomutase 2 (deoxyribose) | 2-Deoxy-D-ribose 1-phosphate <-> 2-Deoxy-D-ribose 5-phosphate | cytosol | 5.4.2.7 | deoB | -
Deoxyribose-phosphate aldolase | 2-Deoxy-D-ribose 5-phosphate -> Acetaldehyde + Glyceraldehyde 3-phosphate | cytosol | 4.1.2.4 | deoC | -
Aldehyde dehydrogenase (acetaldehyde, NADP) | Acetaldehyde + H2O + NADP+ -> Acetate + 2 H+ + NADPH | cytosol | 1.2.1.4, 1.2.1.-, 1.2.1.5 | aldB | -
Ribose 5-phosphate phosphatase | H2O + Alpha-D-Ribose 5-phosphate -> Phosphate + D-Ribose | periplasm | - | aphA | -
L-rhamnose isomerase | L-Rhamnose <-> L-Rhamnulose | cytosol | 5.3.1.14 | rhaA | -
Rhamnulokinase | ATP + L-Rhamnulose -> ADP + H+ + L-Rhamnulose 1-phosphate | cytosol | 2.7.1.5 | rhaB | -
UDP-N-acetyl-D-galactosamine pyrophosphohydrolase (periplasm) | H2O + UDP-N-acetyl-D-galactosamine -> N-Acetyl-D-galactosamine 1-phosphate + 2 H+ + UMP | periplasm | 3.6.1.45 | ushA | -
N-acetyl-D-galactosamine 1-phosphatase (periplasm) | N-Acetyl-D-galactosamine 1-phosphate + H2O -> N-Acetyl-D-galactosamine + Phosphate | periplasm | 3.1.3.10 | - | -
UDP-N-acetyl-D-glucosamine pyrophosphohydrolase (periplasm) | H2O + UDP-N-acetyl-D-glucosamine -> N-Acetyl-D-glucosamine 1-phosphate + 2 H+ + UMP | periplasm | 3.6.1.45 | ushA | -
N-acetyl-D-glucosamine 1-phosphatase (periplasm) | N-Acetyl-D-glucosamine 1-phosphate + H2O -> N-Acetyl-D-glucosamine + Phosphate | periplasm | 3.1.3.10 | - | -
UDPgalactose pyrophosphohydrolase | H2O + UDPgalactose -> Alpha-D-Galactose 1-phosphate + 2 H+ + UMP | periplasm | 3.6.1.45 | ushA | -
D-galactose 1-phosphatase | Alpha-D-Galactose 1-phosphate + H2O -> D-Galactose + Phosphate | periplasm | 3.1.3.94 | agp | -
Alpha,alpha-trehalase (periplasm) | H2O + Trehalose -> 2 D-Glucose | periplasm | 3.2.1.28 | treA | -
UDPglucose pyrophosphohydrolase | H2O + UDPglucose -> D-Glucose 1-phosphate + 2 H+ + UMP | periplasm | 3.6.1.8, 3.6.1.45, 3.6.1.9 | ushA | -
UDP-D-glucuronate pyrophosphohydrolase (periplasm) | H2O + UDP-D-glucuronate -> D-Glucuronate 1-phosphate + 2 H+ + UMP | periplasm | - | ushA | -
Glucuronate 1-phosphate phosphatase (periplasm) | D-Glucuronate 1-phosphate + H2O -> D-Glucuronate + Phosphate | periplasm | - | - | -
Uridine hydrolase | H2O + Uridine -> D-Ribose + Uracil | cytosol | 3.2.2.3 | ybeK or rihC | -
Xylose isomerase | D-Xylose <-> D-Xylulose | cytosol | 5.3.1.5 | xylA | -
Xylulokinase | ATP + D-Xylulose -> ADP + H+ + D-Xylulose 5-phosphate | cytosol | 2.7.1.17 | xylB or araB | -
Phosphomannomutase | D-Mannose 1-phosphate <-> D-Mannose 6-phosphate | cytosol | 5.4.2.8 | cpsG or rfbK | -
Mannose 6-phosphate phosphatase | H2O + D-Mannose 6-phosphate -> D-Mannose + Phosphate | cytosol | - | ybiV(2) or ybiV(1) | -
Hexokinase (D-mannose:ATP) | ATP + D-Mannose -> ADP + H+ + D-Mannose 6-phosphate | cytosol | 2.7.1.1, 2.7.1.7 | - | -
Arginine deiminase | L-Arginine + H2O -> L-Citrulline + Ammonium | cytosol | 3.5.3.6 | STM4467 | -
Alcohol dehydrogenase (glycerol) | D-Glyceraldehyde + H+ + NADH <-> Glycerol + NAD+ | cytosol | 1.1.1.72, 1.1.1.21 | STM1627 | -
Glycerol dehydrogenase | Glycerol + NAD+ -> Dihydroxyacetone + H+ + NADH | cytosol | 1.1.1.6 | gldA or STM3529 | -
Glycerol kinase | ATP + Glycerol -> ADP + Glycerol 3-phosphate + H+ | cytosol | 2.7.1.30 | glpK | -
Glycerol-3-phosphatase | Glycerol 3-phosphate + H2O -> Glycerol + Phosphate | cytosol | 3.1.3.2, 3.1.3.21 | ybiV(2) or ybiV(1) | -
L(+)-tartrate dehydratase | L-tartrate -> H2O + Oxaloacetate | cytosol | 4.2.1.32 | STM3355 and STM3354 | -
Galactitol-1-phosphate dehydrogenase | Galactitol 1-phosphate + NAD+ <-> H+ + NADH + D-Tagatose 6-phosphate | cytosol | 1.1.1.251 | STM3261 | -
Phosphofructokinase | ATP + D-Tagatose 6-phosphate -> ADP + H+ + D-Tagatose 1,6-biphosphate | cytosol | 2.7.1.11, 2.7.1.144, 2.7.1.56 | pfkA or STM3257 or pfkB | -
Glucuronate isomerase (D-glucuronate) | D-Glucuronate <-> D-Fructuronate | cytosol | 5.3.1.12 | STM3137 | -
Mannonate oxidoreductase | D-Mannonate + NAD+ <-> D-Fructuronate + H+ + NADH | cytosol | 1.1.1.57 | STM3136 | -
Glucuronate isomerase (D-galacturonate) | D-Galacturonate <-> D-Tagaturonate | cytosol | 5.3.1.12 | STM3137 | -
D-mannonate hydrolyase | D-Mannonate -> 2-Dehydro-3-deoxy-D-gluconate + H2O | cytosol | 4.2.1.8 | STM3135 | -
2-dehydro-3-deoxygluconokinase | 2-Dehydro-3-deoxy-D-gluconate + ATP -> 2-Dehydro-3-deoxy-D-gluconate 6-phosphate + ADP + H+ | cytosol | 2.7.1.45, 2.7.1.178 | kdgK | -
2,3-diaminopropionate amonnia lyase | 2,3-diaminopropionate + H2O -> 2 Ammonium + Pyruvate | cytosol | 4.3.1.15 | STM1002 | -
Galactarate dehydratase | D-Galactarate -> 5-Dehydro-4-deoxy-D-glucarate + H2O | cytosol | 4.2.1.42 | garD or STM3697 | -
D Tagatose 1 phosphate kinase | ATP + D-Tagatose-1-phosphate -> ADP + H+ + D-Tagatose 1,6-biphosphate | cytosol | - | pfkB or STM3254 | -
Arbutin 6-phosphate glucohydrolase | Arbutin 6-phosphate + H2O -> D-Glucose 6-phosphate + Hydroquinone | cytosol | 3.2.1.86 | bglA | - Closed in the default model.
Deoxyribokinase | ATP + Deoxyribose -> 2-Deoxy-D-ribose 5-phosphate + ADP + H+ | cytosol | 2.7.1.15 | STM3793 | -
Ketoinositol reductase | Myo-Inositol + NADP+ <-> 2-Inosose + H+ + NADPH | cytosol | - | STM4433 or STM4425 | -
2-Inosose dehydratase | 2-Inosose -> D-2,3-Diketo 4-deoxy-epi-inositol + H2O | cytosol | 4.2.1.44 | STM4424 | -
2hh24dd hydratase | 2-Hydroxyhepta-2-4-dienedioate + H2O -> 2,4-Dihydroxyhept-2-enedioate | cytosol | - | hpaH | -
Galactonate dehydratase | D-Galactonate -> 2-Dehydro-3-deoxy-D-galactonate + H2O | cytosol | 4.2.1.140, 4.2.1.6 | dgoA | -
2-dehydro-3-deoxygalactonokinase | 2-Dehydro-3-deoxy-D-galactonate + ATP -> 2-Dehydro-3-deoxy-D-galactonate 6-phosphate + ADP + H+ | cytosol | 2.7.1.58, 2.7.1.178 | dgoK | -
Chitobiose-6-phosphate hydrolase | Chitobiose-6-phosphate + H2O -> N-Acetyl-D-glucosamine 6-phosphate + N-Acetyl-D-glucosamine | cytosol | - | celF | - Closed in the default model.
D(-)-tartrate dehydratase | D-tartrate -> H2O + Oxaloacetate | cytosol | 4.2.1.81 | ptpS | -
Tricarballylate oxidase | Ubiquinone-8 + Tricarballylate -> Cis-Aconitate + Ubiquinol-8 | cytosol | - | citB and STM0691 | -

Genes: lyxK, prpE, acs, yiaE, nanA, rihC, nagA, aldB, allC, idnO, malQ, nanE, nanK, gutQ, yrbH, araA, yjfR, amyA, malS, dgoK, kdgK, yiaK, deoC, yqhE, yafB, ybeK, ybiV(2), ybiV(1), fucI, fucK, fucA, ygbL, aphA, gpsA, fruK, nagB, agp, galK, wcaK, galM, melA, maa, garL, gudD, ygcY, gldA, STM3529, STM1620, glpK, idnK, gntK, gip, ycdW, idnD, yajF, sgaH, sgbH, manA, fucO, prpD, prpB, prpC, acnB, malZ, malP, pflA, pflB, yfiD, tdcE, rhaA, pfkA, STM3257, pfkB, mtlD, gph, pgm, yqaB, tdcD, pduW, ackA, deoB, rbsK, STM3793, pta, pduL, araB, araD, sgaE, sgbE, rhaB, rhaD, srlD, ushA, treC, otsB, otsA, treF, galE, treA, galT, glxR, garR, allD, sgaU, xylA, xylB, cpsG, rfbK, STM4467, STM1627, STM3355, STM3354, STM3261, STM3253, STM3137, STM3135, STM3136, STM1002, garD, STM3697, STM3254, bglA, STM4433, STM4425, hpaH, dgoA, celF, STM4424, ptpS, citB, STM0691